MNXR136427: rbs_5

Reaction: HCOO- (MNXM11749) + 4-methylsulfanyl-2-oxobutanoate (MNXM276) + formate (MNXM39) = 1,2-dihydroxy-3-keto-5-methylthiopentene (MNXM1369794) + O2 (MNXM735438)
Not balanced or not checked.

The same reaction in each source database:
- ModelSEED rxn11023 (rbs_5): O2 + 1,2-dihydroxy-3-keto-5-methylthiopentene = Formate + 4-methylthio 2-oxobutyrate + HCOO-
